Reaction: Cinchonidine (MNXM1371770) + NADP(+) (MNXM5) = H(+) (MNXM1) + Cinchoninone (MNXM2991) + NADPH (MNXM738702)
Mass and charge balanced.
Compounds:
- Cinchonidine (MNXM1371770; keggC:C11379), C19H22N2O, charge 0, SMILES C=C[C@H]1CN2CCC1C[C@H]2[C@H](O)C1=CC=NC2=CC=CC=C21
- NADP(+) (MNXM5; chebi:58349), C21H25N7O17P3, charge -3, SMILES NC(=O)C1=CC=C[N+]([C@@H]2O[C@H](COP(=O)([O-])OP(=O)([O-])OC[C@H]3O[C@@H](N4C=NC5=C4N=CN=C5N)[C@H](OP(=O)([O-])[O-])[C@@H]3O)[C@@H](O)[C@H]2O)=C1
- H(+) (MNXM1; mnx:PROTON), H, charge 1, SMILES [H+]
- Cinchoninone (MNXM2991; chebi:80686), C19H20N2O, charge 0, SMILES C=C[C@@H]1CN2CCC1C[C@@H]2C(=O)C1=CC=NC2=CC=CC=C21
- NADPH (MNXM738702; chebi:57783), C21H26N7O17P3, charge -4, SMILES NC(=O)C1=CN([C@@H]2O[C@H](COP(=O)([O-])OP(=O)([O-])OC[C@H]3O[C@@H](N4C=NC5=C4N=CN=C5N)[C@H](OP(=O)([O-])[O-])[C@@H]3O)[C@@H](O)[C@H]2O)C=CC1

The same reaction in each source database:
- KEGG: Cinchoninone + NADPH + H+ <=> Cinchonidine + NADP+
- ModelSEED: NADPH + H+ + Cinchoninone = NADP + Cinchonidine

Names: cinchoninone:NADPH oxidoreductase (epimerizing); Cinchoninone:NADPH oxidoreductase (epimerizing); R08561

Source identifiers: KEGG R08561, ModelSEED rxn14398
MetaNetX MNXR112095
